PGM2L1 (Homo sapiens): relations recorded in PathBank
Pathway Commons derived these pairs by rule from the database's reactions. Any PMIDs belong to those reactions, and may not test the pair.

PGM2L1 catalyses a step that follows the step catalysed by GALT.
PGM2L1 catalyses a step that precedes the step catalysed by GLYCTK; PHGDH [PMID 11751922, 17804405, 18927083, 19235232].